Pathway figure: 3, 3′- (3, 5-DCPBC) Down-Regulates Multiple Phosphokinase Dependent Signal Transduction Pathways in Malignant Melanoma Cells through Specific Diminution of EGFRY1086 Phosphorylation
Paper: 3, 3′- (3, 5-DCPBC) Down-Regulates Multiple Phosphokinase Dependent Signal Transduction Pathways in Malignant Melanoma Cells through Specific Diminution of EGFRY1086 Phosphorylation. Qurat-ul-Ain, et al. Molecules. 2022 Feb;27(4):1172. PMC8874408, F6
Possible Homo sapiens genes, matched automatically to the figure's text: MTOR, SRC, CTNNB1, STAT5B, EGFR, STAT3, STAT2, EGF, GSK3B, ATM

Caption: 3, 3′- (3, 5-DCPBC) impacts important regulatory hubs in melanoma progression. Summary scheme depicting 3, 3′- (3, 5-DCPBC) targeting EGFR and SRC kinases, AKT/mTOR, and RAS/RAF/MAP kinases. Taken together, 3, 3′- (3, 5-DCPBC) shows excellent tyrosine kinase and serine kinase inhibiting properties. Most excitingly, it is endowed with the potential to target multiple kinases to prevent cellular migration (via SRC), proliferation, and protein synthesis (via AKT/mTOR). The Red circular outline indicates the post-translationally regulated phosphokinase sites which were found to be significantly down-regulated in melanoma cells after 3, 3′- (3, 5-DCPBC) treatment compared to controls. The ash-colored circular nodes represent intermediate signaling pathway transcription factors whose phosphorylation site was not changed. They are mentioned to depict the complete pathways. The yellow, green, and pink phosphorylation sites represent tyrosine, threonine, and serine, respectively.
